Organism: Yersinia pestis bv. Antiqua (strain Angola)

Sub-pathway: D-ribose 5-phosphate from beta-D-ribopyranose
Step 1 of 2: D-ribose pyranase, gene rbsD (YpAngola_A0007), UniProt A9QYG7, EC 5.4.99.62
  beta-D-ribopyranose = beta-D-ribofuranose [RHEA:25432]
  Location: Cytoplasm
  Evidence for the pathway: by sequence model

Pathway: D-ribose degradation (carbohydrate metabolism) in Yersinia pestis bv. Antiqua (strain Angola).
